Left side:
- a 5'-end (N(7)-methyl 5'-triphosphoguanosine)-guanosine in mRNA: GENERIC:15683; reactive part a 5'-end (N(7)-methyl 5'-triphospho-guanosine)-guanosine residue (CHEBI:143975)
- H2O [water]: CHEBI:15377; formula H2O, charge 0; SMILES O
Right side:
- a 5'-end phospho-guanosine in mRNA: GENERIC:15687; reactive part a 5'-end phospho-guanosine residue (CHEBI:143979)
- N(7)-methyl-GDP [7-methylguanosine 5'-diphosphate(2−)]: CHEBI:63714; formula C11H15N5O11P2, charge -2; SMILES C[n+]1cn([C@@H]2O[C@H](COP(=O)([O-])OP(=O)([O-])[O-])[C@@H](O)[C@H]2O)c2nc(N)[nH]c(=O)c21
- 2 x H(+) [hydron]: CHEBI:15378; formula H, charge 1; SMILES [H+]
Reaction SMILES (left to right): *O[C@H]1[C@@H](O)[C@H](N2/C=N\C3=C2N=C(N)NC3=O)O[C@@H]1COP(=O)([O-])OP(=O)([O-])OP(=O)([O-])OC[C@H]1O[C@@H](N2C=[N+](C)C3=C2N=C(N)NC3=O)[C@H](O)[C@@H]1O.[H]O[H]>>*O[C@H]1[C@@H](O)[C@H](N2/C=N\C3=C2N=C(N)NC3=O)O[C@@H]1COP(=O)([O-])[O-].C[N+]1=CN([C@@H]2O[C@H](COP(=O)([O-])OP(=O)([O-])[O-])[C@@H](O)[C@H]2O)C2=C1C(=O)NC(N)=N2.[H+].[H+]
Status: approved, chemically balanced.

Enzymes curated in Swiss-Prot (4 proteins, 4 organisms):
- Vaccinia virus (strain Western Reserve) (VACV) (Vaccinia virus (strain WR)): OPG121, mRNA-decapping protein OPG121 (P04311; experimental; PMID:17881455, PMID:35290794)
- Monkeypox virus (MPXV): OPG121, mRNA-decapping protein OPG121 (A0A7H0DN93; by similarity)
- Vaccinia virus (strain Copenhagen) (VACV): OPG121, mRNA-decapping protein OPG121 (P21011; by similarity)
- Variola virus (isolate Human/India/Ind3/1967) (VARV) (Smallpox virus): OPG121, mRNA-decapping protein OPG121 (P0DOU5; by similarity)

Literature: PMID:12554866, PMID:19210265, PMID:17567574, PMID:17881455, PMID:15053875, PMID:21070968, PMID:21337011, PMID:16199859, PMID:12486012, PMID:17283339, PMID:17158604, PMID:18820299

These participants make up RHEA:60872: a 5'-end (N(7)-methyl 5'-triphosphoguanosine)-guanosine in mRNA + H2O = a 5'-end phospho-guanosine in mRNA + N(7)-methyl-GDP + 2 H(+)
Gene Ontology function: GO:0140933 5'-(N(7)-methylguanosine 5'-triphospho)-[mRNA] hydrolase activity
Specific form of: a 5'-end (N(7)-methyl 5'-triphosphoguanosine)-(purine-ribonucleoside) in mRNA + H2O = a 5'-end phospho (purine-ribonucleoside) in mRNA + N(7)-methyl-GDP + 2 H(+) (RHEA:37371)
